Automatic matches of the figure's words to Homo sapiens gene names (unchecked): TP53, BAX, JAK1, JAK2, JAK3, TYK2, IL6, STAT3

Caption: CAFs secrete IL-6, which binds to IL-6 receptors (IL-6R) expressed on cancer cells. IL-6 binding to its receptor leads to activation of JAK kinase and STAT3, respectively. STAT3 is activated by phosphorylation at Tyr705, which induces dimerization, nuclear translocation, and DNA binding. This stimulates Mdm2-mediated p53 ubiquitination and p53 degradation in the proteasome, thereby inhibiting upregulation of the p53 target Bax upon treatment with doxorubicin. As a result, prostate cancer cell survival is enhanced.
Paper: Interleukin-6 derived from cancer-associated fibroblasts attenuates the p53 response to doxorubicin in prostate cancer cells. Emarndeena H. Cheteh, et al. Cell Death Discov. 2020;6:42. PMC7265343, Fig. 7
Pathway figure: Interleukin-6 derived from cancer-associated fibroblasts attenuates the p53 response to doxorubicin in prostate cancer cells
